arachidonic acid (Homo sapiens): relations recorded in Comparative Toxicogenomics Database

arachidonic acid is used to produce 12-HHTrE; thromboxane B2.